rxrba (ZFIN:ZDB-GENE-980526-436)
Organism: Danio rerio
Type: Gene Ontology causal activity model

Annotated activities:
- rxrba acts causally upstream of or within negative regulation of DNA-templated transcription [direct assay: PMID 7565671]
Other statements:
- rxrba (contributes to DNA-binding transcription factor activity, RNA polymerase II-specific) [direct assay: PMID 7565671]